The Electroporation-induced Pore (EiP) Family (TC 1.O.2)

Transporter Classification Database family. Class 1: Channels/Pores; subclass 1.O: .

The Electroporation-induced Pore (EiP) Family

Electroporation, the transient increase in the permeability of cell membranes when exposed to a high electric field, is an established in vitro technique and is used to introduce DNA or other molecules into cells. When the trans-membrane voltage induced by an external electric field exceeds a certain threshold (normally 0.2-1 V), a rearrangement of the molecular structure of the membrane occurs, leading to pore formation in the membrane and a considerable increase in the cell membrane permeability to ions, molecules and even macromolecules. This phenomenon is, potentially, the basis for many in vivo applications such as electrochemotherapy and gene therapy (Chen et al. 2006). Electrochemotherapy (ECT) can be used for the treatment for metastatic nodules of solid tumors on the skin or subcutaneous tissue. ECT is a combination of a physical effect, cell membrane poration, and cytotoxic drug administration (Giardino et al. 2006). Pulse duration dependent asymmetry in molecular transmembrane transport occurs during electroporation (Batista Napotnik and Miklavčič 2021). Electroporation sites in the complex lipid organization of the plasma membrane have been identified (Rems et al. 2022), and models of electroporation and the associated transmembrane molecular transport have been reviewed (Scuderi et al. 2022). Fluctuations in the electric parameters of the electroporated cells before and during electrofusion have been considered (Sherif et al. 2022). The complex interplay between pulse duration, electrical field strength and cell orientation on electroporation outcome have been considered using a time-dependent nonlinear numerical model (Scuderi et al. 2023). Cell swelling giving rise to osmotic imbalance induced by electroporation has been examined (Qian et al. 2023). Genetically engineered HEK cells provide a valuable tool for studying electroporation in excitable cells (Batista Napotnik et al. 2024). Pporating electric pulses in cells and vesicles open macropores (Leomil et al. 2024).

Single-cell electroporation (SCEP) has emerged for single-cell studies. When a large enough electric field is applied to a single cell, transient nano-pores form in the cell membrane allowing molecules to be transported into and out of the cell (Wang et al. 2010). Unlike bulk electroporation, in which a homogenous electric field is applied to a suspension of cells, in SCEP, an electric field is created locally near a single cell. Pore formation has been discussed from theoretical and experimental approaches. Current SCEP techniques using microelectrodes, micropipettes, electrolyte-filled capillaries, and microfabricated devices are all thoroughly discussed for adherent and suspended cells. SCEP has been applied in in-vivo and in-vitro studies for delivery of cell-impermeant molecules such as drugs, DNA, and siRNA, and for morphological observations (Wang et al. 2010). Lipid pores can be induced by external fields, stress, and peptides (Kirsch and Böckmann 2016). Electroporation induced by long monopolar and short bipolar pulses on pore formation in realistic 3D irregularly shaped cells has been studied (Chiapperino et al. 2020). During the application of unipolar pulse sequences, the pore radius and perforation area showed a step-like accumulation, and significant increases in the perforation area and intracellular ion concentration were observed with higher frequency pulse sequences and wider subpulse intervals (Guo et al. 2021). A bipolar cancellation effect was also observed in terms of membrane permeability and pore radius.

The applications of nanosecond, megavolt-per-meter electric field pulses to biological systems show cellular and subcellular electric field induced effects of electroporation. The absolute rate theory, with experimentally based parameter input, is consistent with membrane pore creation on a nanosecond time scale. Use of a Smoluchowski equation-based model for a planar cell membrane patch exposed to a 10 ns trapezoidal pulse with 1.5 ns rise and fall times, reversible supraelectroporation behavior in terms of transmembrane voltage, pore density, membrane conductance, fractional aqueous area, pore distribution, and average pore radius has been determined (Vasilkoski et al. 2006). Pore creation dominates the electrical response, and pore expansion proved to be negligible on this ns time scale. The electric field induces lateral stress on the bilayer, manifested by surface tensions of magnitudes in the order of 1 mN.m-1 (Tarek 2005). The biphasic shape of DeltaVm at sites of shock-induced hyperpolarization is caused by membrane electroporation (Cheek and Fast 2004). Two methods, external fields and charge imbalance, are suitable for studying large-scale transitions of lipid membranes that involve changes of membrane capacitance (Kasparyan and Hub 2023).

Electroporation (EP) involves both nonlinear biophysical processes and complex geometries. When exposed to strong electric fields, the formation of pores within a cell membrane increases the membrane permeability. Discontinuous Galerkin (DG) finite element methods can directly enforce these flux jumps across the thin cell membrane interface. Sweeney and Davalos 2018 implemented a DG finite element method to model the electric field, pore formation, and transmembrane flux of charged solutes during EP. Kotnik et al. 2019 reviewed the field of electroporation. They first reviewed evidence for electrically induced membrane permeability, its correlation with transmembrane voltage, and continuum models of electropermeabilization that disregard the molecular-level structure and events. Second, they present insights from molecular-level modeling, particularly atomistic simulations that enhance an understanding of pore formation. Third, they discuss evidence of chemical modifications of membrane lipids and functional modulation of membrane proteins affecting membrane permeability. Finally, they consider remaining challenges for a full understanding of electroporation and electropermeabilization (Kotnik et al. 2019). Flow Micropillar-array Electroporation (FME) systems have been developed to wisely regulate an important transmembrane-determining factor, namely cell size variations among individual cells, to achieve more effective transfection (Zu et al. 2019). Extracellular calcium ions inhibit the electrotransfer of small charged molecules, an effect that is related to an increased rate of membrane resealing (Navickaite et al. 2020). Pulsed electric fields can create pores in the voltage sensors of voltage-gated ion channels (Rems et al. 2020). Electroporation induced by long monopolar and short bipolar pulses has been studied (Chiapperino et al. 2020).

Cyclically alternating the membrane area leads to the generation of mechanoelectric current (El-Beyrouthy et al. 2022). This current is negligible without a transmembrane voltage until a composition mismatch between the membrane monolayers is produced, such as a one-sided accumulation of disruptive agents. The generated mechanoelectric current is eliminated when an applied electric field compensates for this asymmetry, enabling measurement of the transmembrane potential offset. Tracking the compensating voltage with respect to time then reveals the gradual accumulation of disruptive agents prior to membrane permeabilization (El-Beyrouthy et al. 2022). By localizing the electric field over small portions of the cell membrane using nanostructured substrates, it is possible to increase considerably the gene electrotransfer efficiency while preserving cell viability. Vindiš et al. 2022 expanded the frontier of localized electroporation by designing an electrotransfer approach based on commercially available cell culture inserts with polyethylene-terephthalate (PET) porous substrate. The larger perforated area produced on cells in a microchip under a specific electric field allows a higher substance transfer efficiency, and the electroporation results are less affected by cell size. Furthermore, the relative perforation area increases with the decrease of the cell diameter in the microchip (Mou et al. 2023).

Nanochannel electroporation (NEP) is a new technology for cell transfection, which provides superior gene delivery and cell viability to conventional bulk electroporation (BEP). In NEP, the cells laid on a porous substrate are subjected to an asymmetric electric field which induces asymmetric membrane poration. The cell membrane near the channel outlet ('transfection membrane') is porated intensely, allowing direct delivery of genetic materials, while the rest of the cell membrane ('non-transfection membrane') remains much less perturbed for low cellular damage (Pan et al. 2023). Hydrophilic reactive oxygen species can not penetrate the membrane lipids through oxidation, but electroporation provided a new channel for reactive species to penetrate the membrane, and the oxidation effect reduced the electric field threshold of membrane electroporation (Cui et al. 2023).